Kinetic measurements of one enzymatic reaction
Escherichia coli: UDP-GlcNAc:undecaprenyl-phosphate GlcNAc-1-phosphate transferase (EC 2.7.8.33), wecA (P0AC78). Source: Functional characterization and membrane topology of Escherichia coli WecA, a sugar-phosphate transferase initiating the biosynthesis of enterobacterial common antigen and O-antigen lipopolysaccharide (PMID 17237164).
  - forward direction; cofactor Mg2+; rate law Michaelis-Menten; recombinant; 37 °C; concentration(Mg2+) 0.017 M, Km(UDP-N-acetyl-D-glucosamine) 1.2e-07 ± 6e-08 M, concentration(UDP-N-acetyl-D-glucosamine) 3.5e-08 to 7e-07 M, concentration(unknown compound) 0.16 mg/ml, Vmax 9.5e-10 ± 6.667e-11 mol s^-1 g^-1
  - forward direction; cofactor Mn2+; rate law Michaelis-Menten; recombinant; 37 °C; Vmax/Km(UDP-N-acetyl-D-glucosamine) 0.00495 l g^-1 s^-1, concentration(Mn2+) 0.003 M, Vmax 9.4e-10 ± 5.833e-11 mol s^-1 g^-1, concentration(UDP-N-acetyl-D-glucosamine) 3.5e-08 to 7e-07 M, concentration(unknown compound) 0.16 mg/ml, Km(UDP-N-acetyl-D-glucosamine) 1.9e-07 ± 5e-08 M
  - forward direction; cofactor Mn2+
  - forward direction; cofactor Mn2+; rate law Michaelis-Menten; recombinant; 37 °C; Km(Mn2+) 0.0003 ± 4e-05 M, concentration(Mn2+) 0 to 0.003 M, concentration(unknown compound) 0.16 mg/ml, Vmax 1.195e-09 ± 4.333e-11 mol s^-1 g^-1, concentration(UDP-N-acetyl-D-glucosamine) 5.256e-07 M
  - forward direction; cofactor Mg2+; rate law Michaelis-Menten; recombinant; 37 °C; Vmax 3.833e-10 ± 2.167e-11 mol s^-1 g^-1, Km(Mg2+) 0.0017 ± 0.0002 M, concentration(Mg2+) 0 to 0.003 M, concentration(unknown compound) 0.16 mg/ml, concentration(UDP-N-acetyl-D-glucosamine) 5.256e-07 M
  - forward direction; cofactor Mg2+
Escherichia coli: UDP-GlcNAc:undecaprenyl-phosphate GlcNAc-1-phosphate transferase (EC 2.7.8.33), wecA (P0AC78). Source: Polyisoprenyl phosphate specificity of UDP- GlcNAc:undecaprenyl phosphate N-acetylglucosaminyl 1-P transferase from E.coli (PMID 9134438).
  - forward direction

Reaction: UDP-N-acetyl-D-glucosamine + Undecaprenyl phosphate <-> UMP + N-Acetyl-D-glucosaminyldiphosphoundecaprenol (SABIO-RK)